A scenario is the conversion of a defined substrate into a defined product. Each reaction list is pooled over the scenarios named above it and their alternative paths, so a single conversion may use only some of its reactions.

Scenarios: Pimelate to PimeloylCoA; PimeloylCoA to Biotin
  PPi + Biotinyl-5-AMP => ATP + H+ + BIOT (EC 6.2.1.11, 6.3.4.10, 6.3.4.11)
  ATP + CoA + Pimelate <=> PPi + AMP + Pimeloyl-CoA (EC 6.2.1.14)
  L-Alanine + H+ + Pimeloyl-CoA <=> CoA + CO2 + 8-Amino-7-oxononanoate (EC 2.3.1.47)
  S-Adenosyl-L-methionine + 8-Amino-7-oxononanoate <=> 7-8-Diaminononanoate + S-Adenosyl-4-methylthio-2-oxobutanoate (EC 2.6.1.62)
  ATP + CO2 + 7-8-Diaminononanoate <=> ADP + Phosphate + 3 H+ + Dethiobiotin (EC 6.3.3.3)
  2 S-Adenosyl-L-methionine + S + Dethiobiotin + 2 e- <=> 2 L-Methionine + BIOT + 2 5'-Deoxyadenosine (EC 2.8.1.6)

These steps belong to the SEED subsystem Biotin biosynthesis.